N,N-Dimethyl-1,4-phenylenediamine
KEGG compound C04203
Also called: N,N-Dimethyl-p-phenylenediamine; p-Amino-N,N-dimethylaniline

Properties
  Formula: C8H12N2
  Exact mass: 136.1000
  Mol weight: 136.19

Reactions
  N,N-Dimethyl-1,4-phenylenediamine + Aniline + 2 NADP+ <=> para-(Dimethylamino)azobenzene + 2 NADPH + 2 H+ (R05711, EC 1.7.1.6)
  Anthranilate + N,N-Dimethyl-1,4-phenylenediamine + 2 NAD+ <=> Methyl red + 2 NADH + 2 H+ (R12035, EC 1.7.1.17)

Cross-references
  CAS: 99-98-9
  PubChem: 6876
  NIKKAJI: J3.998E
